Reaction class: C1b-C1b:N1a+*-*+O1a:C8y-C8y
KEGG reaction class RC02832 (atom-type changes at the reaction centre, the different atoms and the matched atoms)

## Substrate-product pairs
* 4-Amino-5-hydroxymethyl-2-methylpyrimidine / 4-Amino-5-aminomethyl-2-methylpyrimidine

## Reactions
* 4-Amino-5-aminomethyl-2-methylpyrimidine + H2O <=> 4-Amino-5-hydroxymethyl-2-methylpyrimidine + Ammonia (R09993)

## Pathways
* Thiamine metabolism (rn00730)
* Metabolic pathways (rn01100)

## Orthologs
* hydroxymethylpyrimidine/phosphomethylpyrimidine kinase / thiaminase [EC:2.7.1.49 2.7.4.7 3.5.99.2] (K00877)
* thiaminase (transcriptional activator TenA) [EC:3.5.99.2] (K03707)
* formylaminopyrimidine deformylase / aminopyrimidine aminohydrolase [EC:3.5.1.- 3.5.99.-] (K20896)
* thiamine phosphate phosphatase / amino-HMP aminohydrolase [EC:3.1.3.100 3.5.99.-] (K22911)
